# 2-dehydro-3-deoxy-L-rhamnonate dehydrogenase (NAD+)
EC 1.1.1.401
Class: Oxidoreductases > Acting on the CH-OH group of donors > With NAD+ or NADP+ as acceptor
Systematic name: 2-dehydro-3-deoxy-L-rhamnonate:NAD+ 4-oxidoreductase
Also called: 2-keto-3-deoxy-L-rhamnonate dehydrogenase

Reaction
  2-dehydro-3-deoxy-L-rhamnonate + NAD+ = 2,4-didehydro-3-deoxy-L-rhamnonate + NADH + H+

Reactions in KEGG
  2-Dehydro-3-deoxy-L-rhamnonate + NAD+ <=> 2,4-Diketo-3-deoxy-L-fuconate + NADH + H+ (R11339)

Substrates
  2-dehydro-3-deoxy-L-rhamnonate; NAD+

Products
  2,4-didehydro-3-deoxy-L-rhamnonate; NADH; H+

Pathways
  Fructose and mannose metabolism (map00051)
  Metabolic pathways (map01100)
  Microbial metabolism in diverse environments (map01120)

Comment
  The enzyme, characterized from the bacteria Sphingomonas sp. SKA58 and Sulfobacillus thermosulfidooxidans, is involved in the non-phosphorylative degradation pathway for L-rhamnose. It does not show any detectable activity with NADP+ or with other aldoses.

Orthologs
  2-dehydro-3-deoxy-L-rhamnonate dehydrogenase (NAD+) (lra5, K21883)

History
  EC 1.1.1.401 created 2016

References
  Watanabe S and Makino K. Novel modified version of nonphosphorylated sugar metabolism--an alternative L-rhamnose pathway of Sphingomonas sp. FEBS J 276:1554-67 (2009) PMID:19187228
  Bae J et al. Identification and characterization of 2-keto-3-deoxy-L-rhamnonate dehydrogenase  belonging to the MDR superfamily from the thermoacidophilic bacterium Sulfobacillus thermosulfidooxidans: implications to L-rhamnose metabolism in archaea. Extremophiles 19:469-78 (2015) PMID:25617114
